Identification of Putative Biosynthetic Gene Clusters for Tolyporphins in Multiple Filamentous Cyanobacteria
Identification of Putative Biosynthetic Gene Clusters for Tolyporphins in Multiple Filamentous Cyanobacteria. Xiaohe Jin, et al. Life (Basel). 2021 Aug;11(8):758. PMC8401325, F2

The core pathway of tetrapyrrole biosynthesis in prokaryotes beginning with L-glutamate (as in HT-58-2) or L-glycine. The classic ‘hemX’ nomenclature describes genes encoding enzymes in the tetrapyrrole pathway, where the encoded enzymes are displayed in blue. The hem genes that are present in BGC-1 are highlighted in red.
